Variant: SPTBN2 mutation
KEGG variant 6712v1, Homo sapiens
Type: 
Gene: SPTBN2  spectrin beta chain, non-erythrocytic 2 isoform 1

[Variations]
- mutations; OmimVar: 604985

[Networks]
- Spinocerebellar ataxia (nt06462)
- Pathways of neurodegeneration (nt06466)
- IgSF CAM signaling (nt06546)

[Diseases]
- Spinocerebellar ataxia (SCA) (H00063)
- Autosomal recessive spinocerebellar ataxias (H01891)

[References]
- Ikeda Y et al. Spectrin mutations cause spinocerebellar ataxia type 5. Nat Genet 38:184-90 (2006) PMID:16429157
- Hisatsune C et al. Ca(2+) signaling and spinocerebellar ataxia. Biochim Biophys Acta Mol Cell Res 1865:1733-1744 (2018) PMID:29777722
